EC 3.5.4.5: cytidine deaminase (BRENDA) (part 2 of 4)
Reaction: 2'-deoxycytidine + H2O = 2'-deoxyuridine + NH3

Fanucchi, M.P.; Watanabe, K.A.; Fox, J.J.; Chou, T. Kinetics and substrate specificity of human and canine cytidine deaminase (1986), Biochem. Pharmacol., 35, 1199-1201.
Organisms: Canis lupus familiaris, Homo sapiens
Protein: dog [Canis lupus familiaris]; human [Homo sapiens]
Natural substrates and products: cytidine + H2O -> uridine + NH3 [Homo sapiens, Canis lupus familiaris]
Substrates and products: 1-(2'-deoxy-2'-fluoro-beta-D-arabinofuranosyl)-5-iodocytosine + H2O -> ? [Homo sapiens]; 1-(2'-deoxy-2'-fluoro-beta-D-arabinofuranosyl)-5-iodocytosine + H2O -> ? (FIAC poorly deminated) [Canis lupus familiaris]; 1-(2'-deoxy-2'-fluoro-beta-D-arabinofuranosyl)cytosine + H2O -> ? [Homo sapiens, Canis lupus familiaris]; 1-beta-D-arabinofuranosylcytosine + H2O -> ? [Homo sapiens, Canis lupus familiaris]; deoxycytidine + H2O -> deoxyuridine + NH3 [Homo sapiens, Canis lupus familiaris]
Inhibitors (-): 3,4,5,6-Tetrahydrouridine [Homo sapiens]
KM: 0.049 mM for cytidine [Homo sapiens]; 0.055 mM for deoxycytidine [Homo sapiens]; 0.27 mM for 1-beta-D-arabinofuranosylcytosine [Homo sapiens]; 0.31 mM for 1-(2'-deoxy-2'-fluoro-beta-D-arabinofuranosyl)-5-iodocytosine (leukemia enzyme) [Homo sapiens]; 0.33 mM for 1-(2'-deoxy-2'-fluoro-beta-D-arabinofuranosyl)cytosine [Homo sapiens]; 0.51 mM for 1-beta-D-arabinofuranosylcytosine [Canis lupus familiaris]; 0.66 mM for 1-(2'-deoxy-2'-fluoro-beta-D-arabinofuranosyl)cytosine [Canis lupus familiaris]; 2.8 mM for 1-(2'-deoxy-2'-fluoro-beta-D-arabinofuranosyl)-5-iodocytosine [Homo sapiens]; 3.9 mM for 1-(2'-deoxy-2'-fluoro-beta-D-arabinofuranosyl)-5-iodocytosine [Canis lupus familiaris]
Source tissue: liver [Homo sapiens, Canis lupus familiaris]
Names used: canine hepatic cyd deaminase [Canis lupus familiaris]; cyd deaminase [Homo sapiens, Canis lupus familiaris]

Vita, A.; Amici, A.; Lanciotti, M.; Cacciamani, T.; Magni, G. Further properties of cytidine deaminase and uridine phosphorylase from E. coli B (1986), Ital. J. Biochem., 35, 145A-147A.
Organisms: Escherichia coli, Escherichia coli B / ATCC 11303
Natural substrates and products: cytidine + H2O -> uridine + NH3 [Escherichia coli, Escherichia coli B / ATCC 11303]
Substrates and products: 5-methylcytidine + H2O -> 5-methyluridine + NH3 [Escherichia coli, Escherichia coli B / ATCC 11303]; deoxycytidine + H2O -> deoxyuridine + NH3 [Escherichia coli, Escherichia coli B / ATCC 11303]
Inhibitors (-): 5,6-Dihydrouridine (competitive inhibition) [Escherichia coli]; deoxyadenosine (competitive inhibition) [Escherichia coli]; deoxyuridine (competitive inhibition) [Escherichia coli]; dihydrothymidine (competitive inhibition) [Escherichia coli]; thymidine (competitive inhibition) [Escherichia coli]; thymine riboside (competitive inhibition) [Escherichia coli]
KM: 0.09 mM for deoxycytidine [Escherichia coli]; 1.25 mM for 5-methylcytidine [Escherichia coli]
Subunits: dimer (2 * 33000, SDS-PAGE) [Escherichia coli]
Molecular weight: 33000 Da (2 * 33000, SDS-PAGE) [Escherichia coli]; 56000 Da [Escherichia coli]

Nygaard, P. On the role of cytidine deaminase in cellular metabolism (1986), Adv. Exp. Med. Biol., 195B, 415-420.
Organisms: Escherichia coli, no activity in Lactobacillus sp., no activity in Moraxella sp., no activity in Pseudomonas sp., Ovis aries, Saccharomyces cerevisiae, Salmonella enterica subsp. enterica serovar Typhimurium, Homo sapiens, Mus musculus, Mus musculus BALB/c, Zea mays
Protein: human; hematopoietic cell lines [Homo sapiens]; mouse; BALB/c [Mus musculus]; BALB/c [Mus musculus BALB/c]; corn [Zea mays]
Natural substrates and products: cytidine + H2O -> uridine + NH3 [Salmonella enterica subsp. enterica serovar Typhimurium, Mus musculus, Escherichia coli, Homo sapiens, Saccharomyces cerevisiae, Ovis aries, Zea mays, Mus musculus BALB/c]
Substrates and products: 5'-fluoro-5'-deoxycytidine + H2O -> 5'-fluoro-5'-deoxyuridine + NH3 [Salmonella enterica subsp. enterica serovar Typhimurium, Escherichia coli]; 5-azacytidine + H2O -> 5-azauridine + NH3 [Salmonella enterica subsp. enterica serovar Typhimurium, Escherichia coli, Homo sapiens]; cytosine arabinoside + H2O -> uridine arabinoside + NH3 [Salmonella enterica subsp. enterica serovar Typhimurium, Mus musculus, Escherichia coli, Homo sapiens, Mus musculus BALB/c]; deoxycytidine + H2O -> deoxyuridine + NH3 [Salmonella enterica subsp. enterica serovar Typhimurium, Mus musculus, Escherichia coli, Homo sapiens, Mus musculus BALB/c]; cytosine and cytosine nucleotides are no substrates [Salmonella enterica subsp. enterica serovar Typhimurium, Escherichia coli]
Activators (+): cytidine [Salmonella enterica subsp. enterica serovar Typhimurium, Escherichia coli]; uridine [Salmonella enterica subsp. enterica serovar Typhimurium]
Source tissue: granulocyte [Homo sapiens]; kidney [Mus musculus, Homo sapiens]; leukocyte [Homo sapiens]; liver [Mus musculus, Homo sapiens, Ovis aries]; marrow [Homo sapiens]; spleen [Mus musculus, Homo sapiens]; thymocyte [Homo sapiens]
Application: medicine (different effect of cytidine in blood cells from healthy donors and chronic lymphocytic and acute myeloblastic leukemia patients) [Homo sapiens]

Kwon, T.K.; Lee, S.Y.; Kim, J.G.; Song, B.H.; Hong, S.D. Purification and properties of Escherichia coli cytidine deaminase by amplification of the cdd gene (1991), Mol. Cells, 1, 281-286.
Organisms: Bacillus subtilis, Escherichia coli, Escherichia coli JF611, Geobacillus stearothermophilus, Salmonella enterica subsp. enterica serovar Typhimurium, Saccharomyces cerevisiae
Protein: bakers' yeast [Saccharomyces cerevisiae]
Natural substrates and products: cytidine + H2O -> uridine + NH3 [Salmonella enterica subsp. enterica serovar Typhimurium, Bacillus subtilis, Escherichia coli, Saccharomyces cerevisiae, Geobacillus stearothermophilus, Escherichia coli JF611]
Substrates and products: 1-beta-D-arabinofuranosylcytosine + H2O -> ? [Escherichia coli]; 2'-deoxycytidine + H2O -> 2'-deoxyuridine + NH3 [Escherichia coli, Saccharomyces cerevisiae, Escherichia coli JF611]; 2'-fluoro-2'-deoxycytidine + H2O -> 2'-fluoro-2'-deoxyuridine + NH3 [Escherichia coli, Escherichia coli JF611]; 2'-thio-cytidine + H2O -> 2'-thiouridine + NH3 [Escherichia coli]; 5'-methyl-2'-deoxycytidine + H2O -> 5'-methyl-2-deoxyuridine + NH3 [Escherichia coli, Escherichia coli JF611]; 5-aza-2'-deoxycytidine + H2O -> 5-aza-2'-deoxyuridine + NH3 [Escherichia coli]; 5-methylcytidine + H2O -> 5-methyluridine + NH3 [Escherichia coli, Escherichia coli JF611]; cytosine deoxyriboside + H2O -> ? [Escherichia coli]
Inhibitors (-): 3,4,5,6-Tetrahydrouridine [Escherichia coli]; 5,6-Dihydrouridine (competitive inhibition) [Escherichia coli]; 5-bromodeoxyuridine [Escherichia coli]; adenosine [Escherichia coli]; Cu2+ [Escherichia coli]; deoxyadenosine (competitive inhibition) [Escherichia coli]; deoxyguanosine [Escherichia coli]; deoxyuridine (competitive inhibition) [Escherichia coli]; Fe2+ [Escherichia coli]; Fe3+ [Escherichia coli]; guanosine [Escherichia coli]; Hg+ [Escherichia coli]; p-chloromercuribenzoate [Saccharomyces cerevisiae]; thioglycolic acid (0.7 mM 88% relative activity, complete inhibition at 7 mM) [Escherichia coli]; thymidine (competitive inhibition) [Escherichia coli]; uridine [Escherichia coli]
KM: 0.0167 mM for cytidine (nonhomogenous enzyme) [Escherichia coli]; 0.089 mM for cytosine deoxyriboside [Escherichia coli]; 0.21 mM for deoxycytidine (amplified gene) [Escherichia coli]; 0.58 mM for deoxycytidine [Escherichia coli]; 2.2 mM for cytidine (homogenous preparation) [Escherichia coli]; 6.6 mM for cytidine (amplified gene, pH 7.0, 37°C) [Escherichia coli]; 8.53 mM for deoxycytidine [Escherichia coli]
Specific activity: 4 µmol/min/mg (amplified gene, 5'-aza-2'-deoxycytidine as substrate) [Escherichia coli]; 4.9 µmol/min/mg (amplified gene, 2'-thiocytidine as substrate) [Escherichia coli]; 23.9 µmol/min/mg (amplified gene, 5'-methylcytidine as substrate) [Escherichia coli]; 31.8 µmol/min/mg (amplified gene, ara-cytidine as substrate) [Escherichia coli]; 43 µmol/min/mg (amplified gene, cytidine as substrate) [Escherichia coli]; 47.9 µmol/min/mg (amplified gene, 5'-methyl-2'-deoxycytidine as substrate) [Escherichia coli]; 68.4 µmol/min/mg (amplified gene, 2'-fluoro-2'-deoxycytidine as substrate) [Escherichia coli]; 97.6 µmol/min/mg (amplified gene, deoxycytidine as substrate) [Escherichia coli]; 3558 µmol/min/mg (amplified gene) [Escherichia coli]
Localisation: cytoplasm (inner-surface of cytoplasmic membrane) [Escherichia coli]
Subunits: dimer (2 * 34000, SDS-PAGE) [Escherichia coli]; dimer (2 * 33000, SDS-PAGE) [Escherichia coli]; tetramer (4 * 14000, deduced from cdd structural gene nucleotide sequence and mini-cell experiments) [Bacillus subtilis]
Molecular weight: 14000 Da (4 * 14000, deduced from cdd structural gene nucleotide sequence and mini-cell experiments) [Bacillus subtilis]; 33000 Da (2 * 33000, SDS-PAGE) [Escherichia coli]; 34000 Da (2 * 34000, SDS-PAGE) [Escherichia coli]; 54000 Da [Escherichia coli]; 56000 Da (calculated from Stokes radius) [Bacillus subtilis, Escherichia coli]; 57000 Da (gel filtration, homogenous preparation) [Escherichia coli]; 62000 Da (gel filtration, native enzyme) [Escherichia coli]; 73000 Da (gel filtration, nonhomogenous preparation) [Escherichia coli]
pH optimum: 7 [Salmonella enterica subsp. enterica serovar Typhimurium, Escherichia coli]
Temperature optimum: 30 °C [Salmonella enterica subsp. enterica serovar Typhimurium, Escherichia coli]
pH stability: 6-9 (reasonably stable in this range) [Escherichia coli]
Thermal stability: 60 °C (relatively labile to thermal treatment, complete inactivation by incubation for 30 min) [Escherichia coli]
Cloning: cdd gene cloned and amplified with pTK148, cloning vector pBR322, enzyme overexpression in Escherichia coli C600 [Escherichia coli]; cdd genes cloned and characterized [Salmonella enterica subsp. enterica serovar Typhimurium, Bacillus subtilis]

Cacciamani, T.; Vita, A.; Cristalli, G.; Vincenzetti, S.; Natalini, P.; Ruggieri, S.; Amici, A.; Magni, G. Purification of human cytidine deaminase: Molecular and enzymatic characterization and inhibition by synthetic pyrimidine analogs (1991), Arch. Biochem. Biophys., 290, 285-292.
Organisms: Canis lupus familiaris, Escherichia coli, no activity in Lactobacillus sp., Gallus gallus, Homo sapiens, Mus musculus, Mus musculus BALB/c, no activity in Moraxella sp., no activity in Pseudomonas sp.
Protein: chicken [Gallus gallus]; human [Homo sapiens]; mouse; BALB/c [Mus musculus]; BALB/c [Mus musculus BALB/c]; Neisseria meningitidis [no activity in Moraxella sp.]; P. acidovorans [no activity in Pseudomonas sp.]
Natural substrates and products: cytidine + H2O -> uridine + NH3 [Gallus gallus, Mus musculus, Escherichia coli, Homo sapiens, Canis lupus familiaris, Mus musculus BALB/c]
Substrates and products: 1-(2'-deoxy-2'-fluoro-beta-D-arabinofuranosyl)-5-iodocytosine + H2O -> ? [Homo sapiens, Canis lupus familiaris]; 1-beta-D-arabinofuranosylcytosine + H2O -> ? [Mus musculus, Escherichia coli, Homo sapiens, Canis lupus familiaris]; 2'-deoxycytidine + H2O -> 2'-deoxyuridine + NH3 [Mus musculus, Escherichia coli, Homo sapiens, Mus musculus BALB/c]; 2'-fluoro-2'-deoxycytidine + H2O -> 2'-fluoro-2'-deoxyuridine + NH3 [Escherichia coli, Homo sapiens]; 5'-methyl-2'-deoxycytidine + H2O -> 5'-methyl-2-deoxyuridine + NH3 [Mus musculus, Escherichia coli, Homo sapiens, Mus musculus BALB/c]; 5-azacytidine + H2O -> 5-azauridine + NH3 [Escherichia coli, Homo sapiens]; 5-azadeoxycytidine + H2O -> 5-azadeoxyuridine + NH3 [Homo sapiens]; 5-iodo-2'-deoxycytidine -> 5-iodo-2'-deoxyuridine + NH3 [Homo sapiens]; 5-iododeoxycytidine + H2O -> 5-iododeoxyuridine + NH3 [Mus musculus, Homo sapiens]; 5-methylcytidine + H2O -> 5-methyluridine + NH3 [Escherichia coli, Homo sapiens]; cytosine arabinoside + H2O -> uridine arabinoside + NH3 [Mus musculus, Escherichia coli, Homo sapiens, Mus musculus BALB/c]; deoxycytidine + H2O -> deoxyuridine + NH3 [Mus musculus, Escherichia coli, Homo sapiens, Canis lupus familiaris, Mus musculus BALB/c]; 3-methylcytidine, cytosine and cyclocytidine are no substrates [Homo sapiens]
Inhibitors (-): 2'-deoxyuridine [Homo sapiens]; 2-thio-6-azarudine [Homo sapiens]; 3'-azido-3'-deoxythymidine [Homo sapiens]; 3-deazauridine [Homo sapiens]; 4-amino-1-(5-hydroxypentyl)pyrimidin-2(1H)-one [Homo sapiens]; 4-amino-1-hexyl-5,6-dihydropyrimidin-2(1H)-one [Homo sapiens]; 4-hydroxy-1-(beta-D-ribofuranosyl)piperidin-2-one [Homo sapiens]; 5,6-Dihydrouridine [Escherichia coli, Homo sapiens]; 5-(Chloromercuri)cytidine [Escherichia coli, Homo sapiens]; 5-Bromouridine [Homo sapiens]; 5-fluoro-2'-deoxyuridine [Homo sapiens]; 5-fluorouridine [Homo sapiens]; 5-iodo-2'-deoxyuridine [Homo sapiens]; 5-methyluridine [Homo sapiens]; 5-{(1E)-3-[(5-carboxypentyl)amino]-3-oxoprop-1-en-1-yl}-5,6-dihydrocytidine [Homo sapiens]; 6-azauridine [Homo sapiens]; Ag+ [Homo sapiens]; ara-U [Homo sapiens]; CMP [Homo sapiens]; Cu2+ [Escherichia coli, Homo sapiens, Mus musculus]; dCMP [Homo sapiens]; deoxyadenosine [Escherichia coli, Homo sapiens]; DTNB [Homo sapiens, Mus musculus]; dTTP [Homo sapiens, Mus musculus]; Hg+ [Escherichia coli, Homo sapiens, Mus musculus]; N-ethylmaleimide (weak inhibition) [Homo sapiens]; N-ethylmaleimide [Mus musculus]; p-chloromercuribenzoate [Homo sapiens]; pseudouridine [Homo sapiens]; thymidine [Escherichia coli, Homo sapiens]; thymine riboside [Escherichia coli, Homo sapiens]; uridine [Escherichia coli, Homo sapiens]; UTP [Homo sapiens]
Specific activity: 64.1 µmol/min/mg [Homo sapiens]
Source tissue: granulocyte (normal and leukemic) [Homo sapiens]; liver [Gallus gallus, Mus musculus, Homo sapiens, Canis lupus familiaris]; lymphocyte [Homo sapiens]; placenta [Homo sapiens]; reticulocyte [Homo sapiens]; spleen [Mus musculus, Homo sapiens]
Subunits: tetramer [Gallus gallus]; tetramer (4 * 13500, SDS-PAGE) [Homo sapiens]
Molecular weight: 13500 Da (4 * 13500, SDS-PAGE) [Homo sapiens]; 52000 Da (gel filtration) [Homo sapiens]
pH optimum: 7.5 [Homo sapiens]
pH range: 3.5-10.5 (deoxycytidine as substrate, beyond these values irreversible inactivation occurs) [Homo sapiens]
pH stability: 3.5-10.5 (deoxycytidine as substrate, beyond these extremes rapid inactivation) [Homo sapiens]
Storage: -20°C, 20% glycerol appears to be necessary to prevent inactivation from occuring after freezing and thawing [Homo sapiens]
Application: medicine (enzyme limits the effectiveness of the antineoplastic agent cytosine arabinoside or aracytidine in the treatment of acute myeloblastic leukemias, chemotherapeutic use of the inhibitor THU to protect antileukemic agents from deaminase attack, inhibitors of cytidine deaminase prolongs the plasma halflife of antitumor or antiviral drugs) [Homo sapiens]
Names used: cytidine/2'-deoxycytidine aminohydrolase [Homo sapiens]

Barchi, J.J.; Haces, A.; Marquez, V.E.; McCormack, J.J. Inhibition of cytidine deaminase by derivatives of 1-(beta-D-ribofuranosyl)-dihydropyrimidin-2-one(zebularine) (1992), Nucleosides Nucleotides, 11, 1781-1793.
Organisms: Homo sapiens, Mus musculus, Mus musculus BALB/c
Protein: human [Homo sapiens]; mouse; BALB/c [Mus musculus]; BALB/c [Mus musculus BALB/c]
Natural substrates and products: cytidine + H2O -> uridine + NH3 [Mus musculus, Homo sapiens, Mus musculus BALB/c]
Inhibitors (-): 1-(beta-D-ribofuranosyl)-dihydropyrimidine-2-one (zebularine) [Homo sapiens]; 2'-deoxyzebularine 5'-monophosphate [Homo sapiens]; 3,4,5,6-Tetrahydrouridine [Homo sapiens, Mus musculus]
KM: 0.05 mM for cytidine [Homo sapiens]
Source tissue: kidney [Mus musculus, Homo sapiens]; liver [Mus musculus, Homo sapiens]; spleen [Mus musculus, Homo sapiens]
Application: medicine (enzyme limits the effectiveness of the antineoplastic agent cytosine arabinoside or aracytidine in the treatment of acute myeloblastic leukemias, chemotherapeutic use of the inhibitor THU to protect antileukemic agents from deaminase attack, inhibitors of cytidine deaminase prolongs the plasma halflife of antitumor or antiviral drugs) [Homo sapiens]
Names used: CDA [Homo sapiens]

Bouffard, D.Y.; Laliberte, J.; Momparler, R.L. Kinetic studies on 2',2'-difluorodeoxycytidine (gemcitabine) with purified human deoxycytidine kinase and cytidine deaminase (1993), Biochem. Pharmacol., 45, 1857-1861.
Organisms: Homo sapiens
Protein: human
Natural substrates and products: cytidine + H2O -> uridine + NH3
Substrates and products: 2',2'-difluorodeoxycytidine + H2O -> 2',2'-difluorodeoxyuridine + NH3 (gemcitabine, antimetabolite of deoxycytidine, active against solid tumors and leukemic cell lines, deamination by the enzyme results in loss of pharmacologic activity)
Inhibitors (-): 3,4,5,6-Tetrahydrouridine; diazepinone riboside
KM: 0.0463 mM for deoxycytidine; 0.0957 mM for 2',2'-difluorodeoxycytidine
Specific activity: 0.011 µmol/min/mg
Source tissue: liver; placenta; spleen
Application: medicine (enzyme limits the effectiveness of the antineoplastic agent cytosine arabinoside or aracytidine in the treatment of acute myeloblastic leukemias, chemotherapeutic use of the inhibitor THU to protect antileukemic agents from deaminase attack, inhibitors of cytidine deaminase prolongs the plasma halflife of antitumor or antiviral drugs)
Names used: CDA

Smith, A.A.; Carlow, D.C.; Wolfenden, R.; Short, S.A. Mutations affecting transition-state stabilization by residues coordinating zinc at the active site of cytidine deaminase (1994), Biochemistry, 33, 6468-6474.
Organisms: Escherichia coli
Protein: mutant H102N
Natural substrates and products: cytidine + H2O -> uridine + NH3
Metals and ions: Zn2+ (1 M tightly bound zinc per enzyme subunit, activated by added zinc)
Inhibitors (-): 5-fluoropyrimidin-2-one ribonucleoside; EDTA
KM: 0.12 mM for cytidine (wild-type); 0.2 mM for cytidine (mutant H102N); 0.25 mM for cytidine (mutant H102Q); 0.39 mM for cytidine (mutant H102A); 1.5 mM for cytidine (mutant C129A)
Subunits: dimer (2 * 31540)
Molecular weight: 31540 Da (2 * 31540)
Cloning: yielding plasmid pAA5970

Vincenzetti, S.; Cambi, A.; Neuhard, J.; Garattini, E.; Vita, A. Recombinant human cytidine deaminase: Expression, purification, and characterization (1996), Protein Expr. Purif., 8, 247-253.
Organisms: Bacillus subtilis, Escherichia coli, Escherichia coli DH5-alpha, Homo sapiens
Protein: strain DH5alpha [Escherichia coli, Escherichia coli DH5-alpha]; human [Homo sapiens]
Natural substrates and products: cytidine + H2O -> uridine + NH3 [Bacillus subtilis, Escherichia coli, Homo sapiens, Escherichia coli DH5-alpha]
Substrates and products: 1-beta-D-arabinofuranosylcytosine + H2O -> ? [Escherichia coli, Homo sapiens, Escherichia coli DH5-alpha]; 5-azacytidine + H2O -> 5-azauridine + NH3 [Homo sapiens]; 5-azadeoxycytidine + H2O -> 5-azadeoxyuridine + NH3 [Homo sapiens]; 5-methylcytidine + H2O -> 5-methyluridine + NH3 [Homo sapiens]; deoxycytidine + H2O -> deoxyuridine + NH3 [Escherichia coli, Homo sapiens, Escherichia coli DH5-alpha]
Inhibitors (-): 3,4,5,6-Tetrahydrouridine (recombinant CDA) [Homo sapiens]; 3-deazauridine (recombinant enzyme) [Homo sapiens]; 5-fluoro-2'-deoxyuridine (recombinant enzyme) [Homo sapiens]; 5-{(1E)-3-[(5-carboxypentyl)amino]-3-oxoprop-1-en-1-yl}-5,6-dihydrocytidine (recombinant enzyme) [Homo sapiens]; CMP (recombinant CDA) [Homo sapiens]; thymine riboside (recombinant CDA) [Homo sapiens]; uridine [Escherichia coli]; uridine (recombinant enzyme) [Homo sapiens]; UTP (recombinant CDA) [Homo sapiens]
KM: 0.039 mM for cytidine (recombinant CDA) [Homo sapiens]; 0.039 mM for deoxycytidine (recombinant CDA) [Homo sapiens]; 0.04 mM for 5-methylcytidine (recombinant CDA) [Homo sapiens]; 0.1 mM for 5-iododeoxycytidine (recombinant CDA) [Homo sapiens]; 0.11 mM for cytosine arabinoside (recombinant CDA) [Homo sapiens]; 0.28 mM for 5-azacytidine (recombinant CDA) [Homo sapiens]
Specific activity: 105 µmol/min/mg [Homo sapiens]
Source tissue: granulocyte [Homo sapiens]; leukocyte [Homo sapiens]; liver [Homo sapiens]; lymphocyte [Homo sapiens]; placenta [Homo sapiens]; spleen [Homo sapiens]
Subunits: dimer (2 * 32000, homodimer, SDS-PAGE) [Escherichia coli]; tetramer [Bacillus subtilis]; tetramer (4 * 16000, amino acid sequence) [Homo sapiens]; tetramer (4 * 15000, SDS-PAGE, purified enzyme, homotetramer) [Homo sapiens]
Molecular weight: 15000 Da (4 * 15000, SDS-PAGE, purified enzyme, homotetramer) [Homo sapiens]; 16000 Da (estimated from cDNA open reading frame coding for human cytidine deaminase) [Homo sapiens]; 16170 Da (deduced from cDNA nucleotide sequence) [Homo sapiens]; 32000 Da (2 * 32000, homodimer, SDS-PAGE) [Escherichia coli]; 57000 Da (gel filtration) [Escherichia coli, Homo sapiens]
pH range: 3.5-10.5 (deoxycytidine as substrate, beyond these values irreversible inactivation occurs) [Homo sapiens]
Storage: -20°C, 20 mM Tris-HCl, pH 7.5, 1 mM DDT, 1 mM EDTA, 20% glycerol, enzyme retains full activity for at least 1 month, 80% of activity lost in absence of glycerol [Homo sapiens]
Cloning: cDNA, PCR, vector pTrc99A, cloned and expressed in Escherichia coli DH5alpha [Homo sapiens]

Vincenzetti, S.; Cambi, A.; Balducci, E.; Natalini, P.; Volpini, R.; Vita, A. Human placenta cytidine deaminase: A zinc metalloprotein (1997), Biochemistry, 42, 469-476.
Organisms: Bacillus subtilis, Homo sapiens
Protein: human [Homo sapiens]
Natural substrates and products: cytidine + H2O -> uridine + NH3 [Bacillus subtilis, Homo sapiens]
Substrates and products: deoxycytidine + H2O -> deoxyuridine + NH3 [Homo sapiens]
Inhibitors (-): 1,10-phenanthroline [Homo sapiens]; dipicolinic acid [Homo sapiens]
Source tissue: granulocyte [Homo sapiens]; liver [Homo sapiens]; lymphocyte [Homo sapiens]; placenta [Homo sapiens]; spleen [Homo sapiens]
Subunits: tetramer [Bacillus subtilis, Homo sapiens]

Carlow, D.C.; Carter, C.W.; Mejlhede, N.; Neuhard, J.; Wolfenden, R. Cytidine deaminases from B. subtilis and E. coli: Compensating effects of changing zinc coordination and quaternary structure (1999), Biochemistry, 38, 12258-12265.
Organisms: Bacillus subtilis, Escherichia coli, Escherichia coli SO268, Homo sapiens
Protein: human [Homo sapiens]
Natural substrates and products: cytidine + H2O -> uridine + NH3 [Bacillus subtilis, Escherichia coli, Homo sapiens, Escherichia coli SO268]
Inhibitors (-): 1-(beta-D-ribofuranosyl)-dihydropyrimidine-2-one [Bacillus subtilis, Escherichia coli, Homo sapiens]; 3,4,5,6,tetrahydrozebularine [Bacillus subtilis, Escherichia coli]; 3,4-dihydrouridine [Bacillus subtilis, Escherichia coli]; 3,4-dihydrozebularine [Bacillus subtilis, Escherichia coli]; 5-fluorozebularine [Bacillus subtilis, Escherichia coli]
Specific activity: 238 µmol/min/mg [Bacillus subtilis]; 570 µmol/min/mg [Escherichia coli]
Subunits: dimer (2 * 31540) [Escherichia coli]; tetramer (4 * 14800) [Bacillus subtilis]
Molecular weight: 14800 Da (4 * 14800) [Bacillus subtilis]; 31540 Da (2 * 31540) [Escherichia coli]
pH range: 3.8-7.5 [Bacillus subtilis, Escherichia coli]
Cloning: SO268 harboring plasmid pSO143 containing the B. subtilis cytidine deaminase gene [Escherichia coli]

Vincenzetti, S.; Cambi, A.; Neuhard, J.; Schnorr, K.; Grelloni, M.; Vita, A. Cloning, expression, and purification of cytidine deaminase from Arabidopsis thaliana (1999), Protein Expr. Purif., 15, 8-15.
Organisms: Arabidopsis thaliana, Bacillus subtilis, Escherichia coli, Escherichia coli SO5201, Haemophilus influenzae, Ovis aries, Gallus gallus, Mus musculus, Mus musculus BALB/c
Protein: chicken [Gallus gallus]; mouse; BALB/c [Mus musculus]; BALB/c [Mus musculus BALB/c]
Natural substrates and products: cytidine + H2O -> uridine + NH3 [Gallus gallus, Haemophilus influenzae, Bacillus subtilis, Mus musculus, Escherichia coli, Ovis aries, Arabidopsis thaliana, Escherichia coli SO5201, Mus musculus BALB/c]
Substrates and products: 5-azacytidine + H2O -> 5-azauridine + NH3 [Escherichia coli, Arabidopsis thaliana, Escherichia coli SO5201]; 5-azadeoxycytidine + H2O -> 5-azadeoxyuridine + NH3 [Arabidopsis thaliana]; 5-methylcytidine + H2O -> 5-methyluridine + NH3 [Escherichia coli, Arabidopsis thaliana, Escherichia coli SO5201]; cytosine arabinoside + H2O -> uridine arabinoside + NH3 [Mus musculus, Escherichia coli, Arabidopsis thaliana, Escherichia coli SO5201, Mus musculus BALB/c]; deoxycytidine + H2O -> deoxyuridine + NH3 [Mus musculus, Escherichia coli, Arabidopsis thaliana, Escherichia coli SO5201, Mus musculus BALB/c]
Inhibitors (-): 3,4,5,6-Tetrahydrouridine [Arabidopsis thaliana, Escherichia coli, Mus musculus]; 3-deazauridine [Arabidopsis thaliana]; 5,6-Dihydrouridine [Arabidopsis thaliana, Escherichia coli]; 5-fluoro-2'-deoxyuridine [Arabidopsis thaliana]; 5-fluorouridine [Arabidopsis thaliana]; 5-{(1E)-3-[(5-carboxypentyl)amino]-3-oxoprop-1-en-1-yl}-5,6-dihydrocytidine [Arabidopsis thaliana]; CMP [Arabidopsis thaliana]; thymine riboside [Arabidopsis thaliana, Escherichia coli]; uridine [Arabidopsis thaliana, Escherichia coli]; UTP [Arabidopsis thaliana]
KM: 0.058 mM for cytosine arabinoside (recombinant AT-CDA) [Arabidopsis thaliana]; 0.06 mM for deoxycytidine [Escherichia coli]; 0.075 mM for deoxycytidine (recombinant AT-CDA) [Arabidopsis thaliana]; 0.11 mM for cytidine [Escherichia coli]; 0.15 mM for cytidine (recombinant AT-CDA) [Arabidopsis thaliana]; 0.22 mM for cytosine arabinoside [Escherichia coli]; 0.31 mM for 5-azacytidine (recombinant AT-CDA) [Arabidopsis thaliana]; 0.58 mM for 5-methylcytidine (recombinant) [Arabidopsis thaliana]; 0.95 mM for 5-methylcytidine [Escherichia coli]; 2.27 mM for 5-azacytidine [Escherichia coli]
Specific activity: 74 µmol/min/mg [Arabidopsis thaliana]
Subunits: dimer (2 * 32000, homodimer, SDS-PAGE) [Escherichia coli, Arabidopsis thaliana]; tetramer [Bacillus subtilis]; tetramer (4 * 15000) [Gallus gallus]
Molecular weight: 15000 Da (4 * 15000) [Gallus gallus]; 32000 Da (2 * 32000, homodimer, SDS-PAGE) [Escherichia coli, Arabidopsis thaliana]; 32560 Da (calculated from cDNA open reading frame) [Arabidopsis thaliana]; 32580 Da (calculated from amino acid sequence) [Arabidopsis thaliana]; 63000 Da (gel filtration) [Arabidopsis thaliana]
pH range: 3-10.5 (deoxycytidine as substrate, specific activity constant in this range, beyond these values irreversible inactivation occurs) [Arabidopsis thaliana]
pH stability: 3-10.5 (deoxycytidine as substrate, beyond these extremes rapid inactivation) [Arabidopsis thaliana]
Cloning: cDNA coding for AT-CDA1 amplified, subcloned into pTrc99-A, induced and expressed and overproduced in Escherichia coli SO5201 [Arabidopsis thaliana]

Faivre-Nitschke, E.; Grienenberger, J.M.; Gualberto, J.M. A prokaryotic-type cytidine deaminase from Arabidopsis thaliana gene expression and functional characterization (1999), Eur. J. Biochem., 263, 896-903.
Organisms: Arabidopsis thaliana, Bacillus subtilis, Brugia pahangi, Caenorhabditis elegans, Escherichia coli, Escherichia coli BL21(D3), Haemophilus influenzae, Mycoplasma pneumoniae, Saccharomyces cerevisiae, Homo sapiens
Protein: ecotype Columbia [Arabidopsis thaliana]; human [Homo sapiens]
Natural substrates and products: cytidine + H2O -> uridine + NH3 [Haemophilus influenzae, Bacillus subtilis, Escherichia coli, Homo sapiens, Saccharomyces cerevisiae, Arabidopsis thaliana, Caenorhabditis elegans, Mycoplasma pneumoniae, Brugia pahangi, Escherichia coli BL21(D3)]
Substrates and products: 2',3'-dideoxycytidine + H2O -> 2',3'-dideoxyuridinel + NH3 [Homo sapiens]; 2',3'-dideoxycytidine + H2O -> 2',3'-dideoxyuridinel + NH3 (selective inhibitor of HIV reverse transcriptase) [Arabidopsis thaliana]; 5-azacytidine + H2O -> 5-azauridine + NH3 [Escherichia coli, Homo sapiens, Arabidopsis thaliana, Escherichia coli BL21(D3)]; cytosine arabinoside + H2O -> uridine arabinoside + NH3 [Escherichia coli, Homo sapiens, Arabidopsis thaliana, Escherichia coli BL21(D3)]; deoxycytidine + H2O -> deoxyuridine + NH3 [Escherichia coli, Homo sapiens, Arabidopsis thaliana, Escherichia coli BL21(D3)]
Inhibitors (-): blasticidin S [Arabidopsis thaliana]; CMP [Arabidopsis thaliana, Homo sapiens, Saccharomyces cerevisiae]; dCMP [Arabidopsis thaliana, Homo sapiens]; NH3 [Arabidopsis thaliana, Escherichia coli]; uridine [Arabidopsis thaliana, Escherichia coli, Homo sapiens]
KM: 0.06 mM for deoxycytidine [Escherichia coli]; 0.12 mM for deoxycytidine (recombinant At-CDA1) [Arabidopsis thaliana]; 0.22 mM for cytidine [Escherichia coli]; 0.25 mM for cytidine [Escherichia coli, Saccharomyces cerevisiae, Arabidopsis thaliana]
Localisation: cytoplasm [Escherichia coli]; cytoplasm (cytosol) [Arabidopsis thaliana]
Subunits: dimer (2 * 31600, SDS-PAGE) [Arabidopsis thaliana]; tetramer [Bacillus subtilis, Homo sapiens]
Molecular weight: 31600 Da (2 * 31600, SDS-PAGE) [Arabidopsis thaliana]; 32500 Da (calculated from cDNA open reading frame) [Arabidopsis thaliana]
pH optimum: 7.5-8 [Arabidopsis thaliana]
pH range: 6-11 [Arabidopsis thaliana]
Storage: -20°C, 50% glycerol, very stable, litle loss of enzymatic activity after 1 year [Arabidopsis thaliana]
Cloning: gene At-cda1, located on chromosome 2 PCR amplified, cloned and sequenced, expressed in Escherichia coli BL21(D3) [Arabidopsis thaliana]
Application: medicine [Homo sapiens]

Sakai, T.; Daikai, T.; Monma, H.; Maeda, H. Isolation from Nocardioides sp. strain CT16, purification, and characterization of a deoxycytidine deaminase extremely thermostable in the presence of DL-dithiothreitol (2002), Biosci. Biotechnol. Biochem., 66, 1646-1651.
Organisms: Nocardioides sp., Nocardioides sp. CT16
Substrates and products: 5-methyl-dCMP + H2O -> 5-methyl-dCyd [Nocardioides sp., Nocardioides sp. CT16]; CMP + H2O -> ? [Nocardioides sp., Nocardioides sp. CT16]; CTP + H2O -> UTP + NH3 [Nocardioides sp., Nocardioides sp. CT16]; dCMP + H2O -> ? [Nocardioides sp., Nocardioides sp. CT16]; dCTP + H2O -> dUTP + NH3 [Nocardioides sp., Nocardioides sp. CT16]
KM: 0.055 mM for dCMP (pH 7.0, 37°C) [Nocardioides sp.]; 0.13 mM for 5-methyl-dCMP (pH 7.0, 37°C) [Nocardioides sp.]; 0.14 mM for CMP (pH 7.0, 37°C) [Nocardioides sp.]
Specific activity: 225 µmol/min/mg (pH 7.0, 37°C) [Nocardioides sp.]
Subunits: dimer (2 * 18000, SDS-PAGE) [Nocardioides sp.]
Molecular weight: 18000 Da (2 * 18000, SDS-PAGE) [Nocardioides sp.]; 52000 Da (gel filtration) [Nocardioides sp.]
Temperature optimum: 99 °C (maximum of activity) [Nocardioides sp.]
Thermal stability: 50 °C (15 min, absence of dithiothreitol, 44% residual activity) [Nocardioides sp.]; 100 °C (1 h, 1 mM dithiothreitol, 48% residual activity) [Nocardioides sp.]; 100 °C (1 h, presence of D,L-lipoic acid, pH 7.0, 75% residual activity) [Nocardioides sp.]; 100 °C (15 min, 1 mM dithiothreitol, 80% residual activity) [Nocardioides sp.]; 100 °C (2 h, 50 mM dithiothreitol, 56% residual activity) [Nocardioides sp.]

Johansson, E.; Mejlhede, N.; Neuhard, J.; Larsen, S. Crystal structure of the tetrameric cytidine deaminase from Bacillus subtilis at 2.0 A resolution (2002), Biochemistry, 41, 2563-2570.
Organisms: Bacillus subtilis
Protein: cdd (P19079)
Metals and ions: Zn2+ (contains 4 Zn2+ per tetramer. The role of Zn2+ is to activate a water molecule and thereby generate a hydroxide ion)
Subunits: tetramer
Crystal structure: crystal structure of tetrameric cytidine deaminase at 2.0 A resolution, hanging drop vapour-diffusion method
Names used: CDA

Johansson, E.; Neuhard, J.; Willemoes, M.; Larsen, S. Structural, kinetic, and mutational studies of the zinc ion environment in tetrameric cytidine deaminase (2004), Biochemistry, 43, 6020-6029.
Organisms: Bacillus subtilis
Protein: cdd (P19079)
Substrates and products: cytidine + H2O -> uridine + NH3; deoxycytidine + H2O -> deoxyuridine + NH3
Metals and ions: Zinc (wild-type enzyme and mutant enzymes R56A, R56Q and C53H/R56Q contain about 1 mol of zinc per subunit. Mutant enzyme R56D contains 0.2 mol of zinc per subunit)
KM: 0.0075 mM for deoxycytidine (pH 7.8, 25°C, mutant enzyme R56A); 0.029 mM for deoxycytidine (pH 7.8, 25°C, mutant enzyme R56Q); 0.14 mM for cytidine (pH 7.6, 25°C, mutant enzyme R56A); 0.216 mM for cytidine (pH 7.6, 25°C, wild-type enzyme); 0.236 mM for deoxycytidine (pH 7.8, 25°C, wild-type enzyme); 0.267 mM for cytidine (pH 7.6, 25°C, mutant enzyme R56Q)
Variants: C53H (attempts to express and purify the mutant enzyme are unsuccessful); C53H/R56Q (mutant enzyme contains the same amount of zinc as the wild-type enzyme. Because of dissociation into its inactive subunits, it is impossible to determine the kinetic parameters for the mutant enzyme); R56A (mutant enzyme contains the same amount of zinc as the wild-type enzyme. Similar KM-value but decreased Vmax-value compared to wild-type enzyme); R56D (zinc-binding capacity of mutant enzyme is reduced); R56Q (mutant enzyme contains the same amount of zinc as the wild-type enzyme. Similar KM-value but decreased Vmax-value compared to wild-type enzyme)
Crystal structure: hanging drop vapour diffusion method. R56A and R56Q crystallize in the same space group as the wild-type enzyme with two subunits in the asymmetric unit, whereas C53H/R56Q can not crystallize in this crystal form but is crystallized in another space group, P3(2)21, with a full tetramer in the asymmetric unit
Cloning: overexpression of wild-type enzyme and mutant enzymes R56A, R56Q and C53H/R56Q in Escherichia coli